Regulatory network of arginine and proline metabolisms
Biochemical and transcriptomic analyses of drought stress responses of LY1306 tobacco strain. Huijuan Yang, et al. Sci Rep. 2017;7:17442. PMC5727203, Figure 7

Regulatory network of arginine and proline metabolisms. Green boxes and yellow box represent the enriched DEGs (green includes up-regulated gene, yellow includes both up-regulated and down-regulated genes). The pathway map without coloring is the original version that is manually drawn by in-house software named KegSketch. White boxes are hyperlinked to KO, ENZYME, and REACTION entries in metabolic pathways, and to KO and GENES entries in non-metabolic pathways. Purple boxes are hyperlinked to KO entries that are selected from the original version.
